In Semliki Forest virus (SFV) and Ross River virus (RRV)-infected cells, viral replication complexes form at the PM
Activation of the PI3K-AKT Pathway by Old World Alphaviruses. Eline Van Huizen, et al. Cells. 2020 Apr;9(4):970. PMC7226951, F2

In Semliki Forest virus (SFV) and Ross River virus (RRV)-infected cells, viral replication complexes form at the PM. Via recruitment of p85 to a YXXM motif in nsP3, p110 is freed from regulation and can catalyse the conversion of PIP2 to PIP3 and recruitment and activation of AKT to the PM. Via multiple downstream effector pathways, the internalization of viral replication complexes as well as a heightened cellular metabolic activity and likely other yet undescribed states are promoted. For more details, see text.

Candidate Homo sapiens genes, from OCR of the figure and alias matching: PIK3CA, PIK3CG, PIK3R3, PIK3R4, PIK3CB, PIK3CD, PIK3R5, PIK3R6, SART3, AKT2, AKT3, AKT1
